Pathway figure: Succinate is a signal generated in response to activation of TLR4 by LPS, leading to HIF1A activation
Paper: How Metabolism Generates Signals during Innate Immunity and Inflammation. Anne F. McGettrick, et al. J Biol Chem. 2013 Aug 9;288(32):22893-22898. PMC3743468, F1

Caption: Succinate is a signal generated in response to activation of TLR4 by LPS, leading to HIF1α activation. Activation of TLR4 by LPS leads to a profound change in metabolism, including increased glycolysis and the pentose phosphate pathway (not shown). In addition, LPS alters the TCA cycle such that there is an increase in succinate. This occurs via the alteration in glutamine metabolism via both anaplerosis to α-KG and the GABA shunt. Succinate then inhibits PHDs, increasing HIF1α and promoting the expression of IL-1β and other genes. The increase in succinate may also promote protein succinylation, the consequences of which are not yet known.
